CH5183284
Homo sapiens, Comparative Toxicogenomics Database, MeSH C000602562

Effects on cell and tissue processes:
- CH5183284 results in decreased clearance of cells from fusion plate, in Wharton Jelly, Mesenchymal Stem Cells, Keratinocytes, Spheroids, Cellular, Cells, Cultured (PMID 28898253)
- CH5183284 results in decreased positive regulation of ATP biosynthetic process, in Wharton Jelly, Mesenchymal Stem Cells, Spheroids, Cellular, Cells, Cultured (PMID 28898253)
